Biological role of the CXCL12/CXCR4 axis in esophageal squamous cell carcinoma
The biological role of the CXCL12/CXCR4 axis in esophageal squamous cell carcinoma. Xianxian Wu, et al. Cancer Biol Med. 2021 May 15;18(2):401-410. PMC8185864, F1

Schematic diagram of the CXCR12/CXCR4 signaling pathway.

Candidate Mus musculus genes, from OCR of the figure and alias matching: Cxcl12, Cxcr4, ac, ras
